acyl-[acyl-carrier protein] thioesterase pathway

Source: MetaCyc pathway diagram

Identifier: PWY-5142

Processes:
1. H2O + an acyl-[acyl-carrier protein] => acyl-carrier protein + a fatty acid + H+
   catalysed by: acyl-[acp] thioesterase [plastid]
